Category: Solute carrier family 25
Organism: Homo sapiens
Source: HGNC, mainclass

Members (53):
- MTCH1, MTCH2, SLC25A1, SLC25A10, SLC25A11, SLC25A12, SLC25A13, SLC25A14, SLC25A15, SLC25A16, SLC25A17, SLC25A18, SLC25A19, SLC25A2, SLC25A20, SLC25A21, SLC25A22, SLC25A23, SLC25A24, SLC25A25, SLC25A26, SLC25A27, SLC25A28, SLC25A29, SLC25A3, SLC25A30, SLC25A31, SLC25A32, SLC25A33, SLC25A34, SLC25A35, SLC25A36, SLC25A37, SLC25A38, SLC25A39, SLC25A4, SLC25A40, SLC25A41, SLC25A42, SLC25A43, SLC25A44, SLC25A45, SLC25A46, SLC25A47, SLC25A48, SLC25A5, SLC25A51, SLC25A52, SLC25A53, SLC25A6
- UCP1, UCP2, UCP3